IGKV3-20: innate immunity interactions
Curated in InnateDB. Organism: Homo sapiens.

Complex of 103 interactors (physical association). anti bait coimmunoprecipitation, peripheral blood, PMID 22278372